MTOR signaling cascade
Resveratrol, curcumin, paclitaxel and miRNAs mediated regulation of PI3K/Akt/mTOR pathway: go four better to treat bladder cancer. Khushbukhat Khan, et al. Cancer Cell Int. 2020;20:560. PMC7685642, F1

Schematic representation of mTOR signaling cascade. Classical mTOR signaling cascade is triggered by the binding of ligand to insulin receptor that causes the activation of PI3K and finally initiation of signal transduction from mTORC1 and mTORC2 complexes that allows translation of targeted genes and cytoskeleton rearrangements

Text mining of the figure suggests these Homo sapiens genes: PTEN, RICTOR, TSC2, TSC1, RHOB, RHO, MTOR, EIF4E
